Riboflavin biosynthesis in Leifsonia xyli subsp. xyli (strain CTCB07)

Class: Cofactor biosynthesis

Sub-pathway: riboflavin from 2-hydroxy-3-oxobutyl phosphate and 5-amino-6-(D-ribitylamino)uracil
Step 1 of 2: 6,7-dimethyl-8-ribityllumazine synthase, gene ribH (Lxx04340), UniProt Q6AGR7, EC 2.5.1.78
  (2S)-2-hydroxy-3-oxobutyl phosphate + 5-amino-6-(D-ribitylamino)uracil = 6,7-dimethyl-8-(1-D-ribityl)lumazine + phosphate + 2 H2O + H(+) [RHEA:26152]
  Function: Catalyzes the formation of 6,7-dimethyl-8-ribityllumazine by condensation of 5-amino-6-(D-ribitylamino)uracil with 3,4-dihydroxy-2-butanone 4-phosphate. This is the penultimate step in the biosynthesis of riboflavin.
  Evidence for the pathway: by sequence model
